Reaction catalysed:
- an acyl-CoA + a 1,2-diacyl-sn-glycerol = a triacyl-sn-glycerol + CoA
Rhea reactions: an acyl-CoA + a 1,2-diacyl-sn-glycerol = a triacyl-sn-glycerol + CoA (RHEA:10868)
Cofactors recorded on its proteins: [2Fe-2S] cluster (3)
Pathways recorded on its proteins:
- Glycerolipid metabolism; triacylglycerol biosynthesis (78)
- Lipid metabolism (11)
- Lipid metabolism; glycerolipid metabolism (6)

Swiss-Prot proteins (116 in 36 organisms):
- Acinetobacter baylyi (strain ATCC 33305 / BD413 / ADP1): atfA (Q8GGG1)
- Arabidopsis thaliana (Mouse-ear cress): DGAT1 (Q9SLD2), DGAT2 (Q9ASU1), DGAT3 (Q9C5W0), WSD10 (Q9FK04), WSD11 (Q5KS41), WSD1 (Q93ZR6), WSD2 (Q9C7H4), WSD3 (F4IU14), WSD4 (Q9M3B3), WSD5 (Q9M3B2), WSD6 (Q9M3B1), WSD7 (Q94CK0), WSD8 (Q9FFE8), WSD9 (Q9FK89)
- Bos taurus (Bovine): DGAT1 (Q8MK44), DGAT2 (Q70VZ8), TMEM68 (Q0VCR6)
- Chlorocebus aethiops (Green monkey) (Cercopithecus aethiops): DGAT1 (Q9GMF1)
- Corylus americana (American hazelnut): DGAT1 (A0A161IUT7)
- Danio rerio (Zebrafish) (Brachydanio rerio): dgat2 (Q4V9F0)
- Dictyostelium discoideum (Social amoeba): dgat1 (Q55BH9), dgat2 (Q54GC1)
- Eremothecium gossypii (strain ATCC 10895 / CBS 109.51 / FGSC 9923 / NRRL Y-1056) (Yeast) (Ashbya gossypii): DGA1 (Q75BY0)
- Gallus gallus (Chicken): TMEM68 (Q5ZJD8)
- Glycine max (Soybean) (Glycine hispida): DGAT1A (Q5GKZ7), DGAT1B (I1MSF2), DGAT1C (K7LC65), DGAT2D (K7K424), DGAT3-1 (K7LZ65), DGAT3-2 (I1MRZ6)
- Homo sapiens (Human): AWAT2 (Q6E213), DGAT1 (O75907), DGAT2 (Q96PD7), TMEM68 (Q96MH6), MOGAT2 (Q3SYC2), MOGAT3 (Q86VF5)
- Mus musculus (Mouse): Awat2 (Q6E1M8), Dgat1 (Q9Z2A7), Dgat2 (Q9DCV3), Tmem68 (Q9D850), Mogat2 (Q80W94)
- Mycobacterium avium: fbpA (O52956), fbpB (Q06947), fbpC (O52972)
- Mycobacterium bovis (strain ATCC BAA-935 / AF2122/97): fbpA (P0C2T1), fbpB (P0C2T2), fbpC (P0A4V5), BQ2027_MB2306 (P67207), BQ2027_MB3115 (P67209), BQ2027_MB3154C (P0A651), BQ2027_MB3761C (P67211), BQ2027_MB0919 (P67205)
- Mycobacterium bovis (strain BCG / Pasteur 1173P2): fbpA (A1KQD8), fbpB (A1KJU9)
- Mycobacterium gordonae: fbpA (O06052)
- Mycobacterium intracellulare (strain ATCC 13950 / DSM 43223 / JCM 6384 / NCTC 13025 / 3600): fbpB (Q49575)
- Mycobacterium kansasii: fbpB (P21160)
- Mycobacterium leprae (strain TN): fbpA (Q05861), fbpB (P31951), fbpC (Q05862)
- Mycobacterium marinum: fbpA (Q9KH57)
- Mycobacterium scrofulaceum: fbpB (Q50397)
- Mycobacterium tuberculosis (strain ATCC 25177 / H37Ra): fbpB (A5U3Q3)
- Mycobacterium tuberculosis (strain ATCC 25618 / H37Rv): fbpA (P9WQP3), fbpB (P9WQP1), fbpC (P9WQN9), tgs1 (P9WKC9), tgs2 (P9WKC7), tgs3 (P9WKC5), tgs4 (P9WKC3), Rv1425 (P9WKC1), Rv1760 (P9WKB9), Rv0221 (P9WKB7), Rv2285 (P9WKB5), Rv2484c (P9WKB3), Rv3087 (P9WKB1), Rv3371 (P9WKA9), Rv3480c (P9WKA7), Rv3740c (P9WKA5), Rv0895 (P9WKA3)
- Mycobacterium tuberculosis (strain CDC 1551 / Oshkosh): fbpA (P9WQP2), fbpB (P9WQP0), fbpC (P9WQN8), tgs1 (P9WKC8), tgs2 (P9WKC6), tgs3 (P9WKC4), tgs4 (P9WKC2), MT1468 (P9WKC0), MT1809 (P9WKB8), MT0231 (P9WKB6), MT2343 (P9WKB4), MT2557 (P9WKB2), MT3172 (P9WKB0), MT3481 (P9WKA8), MT3584 (P9WKA6), MT3848 (P9WKA4), MT0919 (P9WKA2)
- Mycobacterium ulcerans: fbpA (P58248)
- Mycolicibacterium smegmatis (strain ATCC 700084 / mc(2)155) (Mycobacterium smegmatis): fbpB (A0QU51)
- Oryza sativa subsp. japonica (Rice): DGAT1-1 (Q5I396), DGAT1-2 (A0A0P0WY03)
- Picosynechococcus sp. (strain ATCC 27264 / PCC 7002 / PR-6) (Agmenellum quadruplicatum): plsC (P0DYI0)
- Rattus norvegicus (Rat): Dgat1 (Q9ERM3), Dgat2 (Q5FVP8)
- Ricinus communis (Castor bean): DGAT2 (A1A442)
- Saccharomyces cerevisiae (strain ATCC 204508 / S288c) (Baker's yeast): DGA1 (Q08650)
- Schizosaccharomyces pombe (strain 972 / ATCC 24843) (Fission yeast): dga1 (O74850)
- Synechocystis sp. (strain ATCC 27184 / PCC 6803 / Kazusa): dgat (P73931)
- Umbelopsis ramanniana (Oleaginous fungus) (Mortierella ramanniana): DGAT2A (Q96UY2), DGAT2B (Q96UY1)
- Xenopus laevis (African clawed frog): dgat2 (Q6PAZ3), mogat2-a (Q2KHS5), mogat2-b (Q5M7F4)
- Xenopus tropicalis (Western clawed frog) (Silurana tropicalis): dgat2 (Q6P342), mogat2 (Q5M8H5)

This is EC 2.3.1.20, diacylglycerol O-acyltransferase.
Other names: diglyceride acyltransferase
Class: Transferases (EC 2.-.-.-) > Acyltransferases (EC 2.3.-.-) > Transferring groups other than amino-acyl groups (EC 2.3.1.-)
Comments:
- Palmitoyl-CoA and other long-chain acyl-CoAs can act as donors.
